SynGO synapse annotation of Rpl37a
GO-CAM causal activity model. Organism: Mus musculus.
Rationale: 18/5/2018 Pim rule: NAS_CPLX_1 rationale: Ribosomes are present in the axonal compartment (Fig.1, RL22 used as marker protein using the RiboTag mouse line; electron and fluorescence microscopy) and protein translation is shown to occur in this compartment (PMID:27321671). RL37A is a generally accepted constituent of the ribosome. No functions of RL37A are known independent from the ribosomal complex. Inference to term "ribosome (GO:0005840)" part_of "presynapse (GO:0098793)" is trivial. C_ref CC: SynGO ID #1681 ("presynaptic ribosome") P_inf CC: SynGO ID #3172 P_inf CC additional: - Distler et al.(2014), PMID:25211037, Table S1, prep:synapse Complex membership: RL37A protein is a fixed member of the 60S ribosomal subunit complex. - Shown in crystal structure (PMID:28138070, see Fig.1, name: eL43) - GO annotations to "structural constituent of ribosome (GO:0003735)" (ISO and IEA). Experimental description: "In-depth protein profiling of the postsynaptic density from mouse hippocampus using data-independent acquisition proteomics."
Gene products: Rpl37a

Annotated activities:
1. activity of Rpl37a [PMID 25211037]
   occurs in: ribosome (part of presynapse) [PMID 25211037]